aminoacetone + O2 + H2O = methylglyoxal + H2O2 + NH4(+)
Rhea reaction RHEA:28186

Left side:
- aminoacetone [ammonioacetone]: CHEBI:58320; formula C3H8NO, charge 1; SMILES CC(=O)C[NH3+]
- O2 [dioxygen]: CHEBI:15379; formula O2, charge 0; SMILES O=O
- H2O [water]: CHEBI:15377; formula H2O, charge 0; SMILES O
Right side:
- methylglyoxal: CHEBI:17158; formula C3H4O2, charge 0; SMILES CC(=O)C=O
- H2O2 [hydrogen peroxide]: CHEBI:16240; formula H2O2, charge 0; SMILES OO
- NH4(+) [ammonium]: CHEBI:28938; formula H4N, charge 1; SMILES [NH4+]
Reaction SMILES (left to right): CC(=O)C[NH3+].O=O.[H]O[H]>>[H]C(=O)C(C)=O.[H]OO[H].[H][N+]([H])([H])[H]
Status: approved, chemically balanced.
Cross-references: EcoCyc AMACETOXID-RXN; MetaCyc AMACETOXID-RXN; KEGG R02529
